polygalacturonate 4-alpha-galacturonosyltransferase
EC 2.4.1.43
Class: Transferases > Glycosyltransferases > Hexosyltransferases
Systematic name: UDP-alpha-D-galacturonate:(1->4)-alpha-poly-D-galacturonate 4-alpha-D-galacturonosyltransferase (configuration-retaining)
Also called: UDP galacturonate-polygalacturonate alpha-galacturonosyltransferase; uridine diphosphogalacturonate-polygalacturonate alpha-galacturonosyltransferase; UDP-D-galacturonate:1,4-alpha-poly-D-galacturonate 4-alpha-D-galacturonosyltransferase; UDP-D-galacturonate:(1->4)-alpha-poly-D-galacturonate 4-alpha-D-galacturonosyltransferase

[Reaction]
UDP-alpha-D-galacturonate + [(1->4)-alpha-D-galacturonosyl]n = UDP + [(1->4)-alpha-D-galacturonosyl]n+1

[Reactions in KEGG]
n UDP-D-galacturonate <=> n UDP + Pectin (R05191)
Pectic acid(n) + UDP-D-galacturonate <=> Pectic acid(n+1) + UDP (R06072)
n UDP-D-galacturonate <=> n UDP + Pectin (R06278)
UDP-D-galacturonate + Pectate <=> UDP + Pectate (R04343)

[Substrates]
UDP-alpha-D-galacturonate; [(1->4)-alpha-D-galacturonosyl]n

[Products]
UDP; [(1->4)-alpha-D-galacturonosyl]n+1

[Pathways]
Amino sugar and nucleotide sugar metabolism (map00520)
Metabolic pathways (map01100)

[Orthologs]
alpha-1,4-galacturonosyltransferase (GAUT, K13648): Arabidopsis GAUT6, GAUT11, GAUT10, LGT5, GAUT7, GAUT2, GAUT9, QUA1, GAUT1, GAUT3, GAUT4

[History]
EC 2.4.1.43 created 1972

[References]
Villemez CL et al. Properties of a polygalacturonic acid-synthesizing enzyme system from Phaseolus aureus seedlings. Arch Biochem Biophys 116:446-52 (1966) PMID:5961848
